4 reactions in ModelSEED biochemistry, ordered through shared intermediates.

1. Rgase B (rxn22499): H2O + Rhamnogalacturonans-I <=> Delta-GalA-rhamnogalacturonan + Rhamnogalacturonan-L-Rhamnose. EC 4.2.2.23
2. rhamnogalacturonan exolyase (rxn22730): Delta-GalA-rhamnogalacturonan <=> 2-O-(4-deoxy-beta-L-threo-hex-4-enopyranuronosyl)-alpha-L-rhamnopyranose + D-galacturonate-rhamnogalacturonan. EC 4.2.2.24
3. unsaturated rhamnogalacturonyl hydrolase (rxn22501): H2O + 2-O-(4-deoxy-beta-L-threo-hex-4-enopyranuronosyl)-alpha-L-rhamnopyranose <=> alpha-L-Rhamnose + 5-keto-4-deoxyuronate. EC 3.2.1.172; dG'0 4.9 +/- 0.7 kcal/mol (eQuilibrator)
4. unnamed reaction (rxn41073): H2O + 2-O-(4-deoxy-beta-L-threo-hex-4-enopyranuronosyl)-alpha-L-rhamnopyranose <=> L-Rhamnose + 5-Dehydro-4-deoxy-D-glucuronate. EC 3.2.1.172; dG'0 -2.3 +/- 0.5 kcal/mol (eQuilibrator)

Name of this MetaCyc pathway: rhamnogalacturonan type I degradation II (bacteria)
Classes: Rhamnogalacturonan Type I Degradation; Polysaccharide Degradation; Polymeric Compound Degradation; Carbohydrate Degradation; Degradation/Utilization/Assimilation